Uxu operon transcriptional regulator (uxuR, b4324, UniProt P39161)

Organism: Escherichia coli K-12 MG1655
General function: transcription, DNA-templated
Specific function: Repressor for the uxuRBA operon.

Gene Ontology
Function: DNA binding; sequence-specific DNA binding transcription factor activity; transcription, DNA-templated